Pathway figure: Apoptotic Cell Death Induced by Fractions F2 and F3 of Vitex Rotundifolia in T-47D Cell Line
Paper: Vitex Rotundifolia Fractions Induced Apoptosis in Human Breast Cancer T-47D Cell Line via Activation of Extrinsic and Intrinsic Pathway. Gul-e-Saba Chaudhry, et al. Asian Pac J Cancer Prev. 2019;20(12):3555-3562. PMC7173364, F6
Text mining of the figure suggests these Homo sapiens genes: F3, F2, BAX

Caption: Schematic Illustration of Apoptotic Cell Death Induced by Fractions F2 and F3 of Vitex Rotundifolia in T-47D Cell Line
